Reaction: Dihydroneopterin (MNXM1371239) [side 1] = Dihydroneopterin (MNXM1371239) [side 2]
Mass and charge balanced. Transport between compartments.
Compounds:
- Dihydroneopterin (MNXM1371239; seedM:cpd02961), C9H13N5O4, charge 0, SMILES NC1=NC(=O)C2=C(NCC(C(=O)[C@H](O)CO)N2)N1

The same reaction in each source database:
- ModelSEED: Dihydroneopterin [inside] = Dihydroneopterin [outside]

Names: dhnpt mitochondrial transport; DHNPTtm; dhnpt transport

Source identifiers: ModelSEED rxn09769
MetaNetX MNXR198154
